Caption: Biosynthetic pathways towards different aromatic compounds in engineered Y. lipolytica. The different aromatic metabolites are synthesized using either intermediates from the shikimate pathway or the aromatic amino acid L-tyrosine. Different colors show the different heterologous pathways. Multiple arrows represent multiple enzymatic steps, dashed arrows indicate feedback-regulated steps. PEP: phosphoenolpyruvate E4P: erythrose 4-phosphate, DAHP: 3-deoxy-D-arabinoheptulosonate 7-phosphate, DHS: 3-dehydroshikimate. PCA: protocatechuic acid, FMN: flavin mononucleotide. ARO4: DAHP synthase, ARO7: chorismate mutase, fbr: feedback-resistant. (For interpretation of the references to color in this figure legend, the reader is referred to the Web version of this article.)
Paper: Engineering the oleaginous yeast Yarrowia lipolytica for high-level resveratrol production. Javier Sáez-Sáez, et al. Metab Eng. 2020 Nov;62:51-61. PMC7672257, F1
Pathway figure: Biosynthetic pathways towards different aromatic compounds in engineered Y
